C-C motif chemokine 8
KEGG ortholog K16596
Symbol: CCL8

## Pathways
- Cytokine-cytokine receptor interaction (map04060)
- Viral protein interaction with cytokine and cytokine receptor (map04061)
- Chemokine signaling pathway (map04062)

## Functional classification
- KEGG Orthology (KO) > Brite Hierarchies > Protein families: signaling and cellular processes > Cytokines and neuropeptides
- Cytokines and neuropeptides > Cytokines > Chemokines

## Genes in model organisms
- Homo sapiens (human): CCL8
- Mus musculus (house mouse): Ccl8

## References
- Van Coillie E et al. Human monocyte chemotactic protein-2: cDNA cloning and regulated expression of mRNA in mesenchymal cells. Biochem Biophys Res Commun 231:726-30 (1997) PMID:9070881
